MNXR179427: RXN-2122

Reaction: Octadec-9-ene-1,18-dioic-acid + NADPH = NADP(+) + 18-oxooleic acid
Not balanced or not checked.

The same reaction in each source database:
- ModelSEED rxn30804 (RXN-2122; reac_690): NADP + 18-Oxooleate = NADPH + Octadec-9-ene-1,18-dioic-acid
